Reaction: Diethylstilbestrol + Albumin <-> Diethylstilbestrol-albumin complex (SABIO-RK)

Mus musculus: enzyme, Alb (P07724). Source: Mouse alpha 1-fetoprotein and albumin. A comparison of their binding properties with estrogen and fatty acid ligands (PMID 6169710).
  - Albumin + Diethylstilbestrol => Diethylstilbestrol-albumin complex; tissue fetal serum
Rattus norvegicus: enzyme, Alb (P02770). Source: Ligand properties of diethylstilbestrol: studies with purified native and fatty acid-free rat alpha 1-fetoprotein and albumin (PMID 94192).
  - Diethylstilbestrol + Albumin => Diethylstilbestrol-albumin complex; tissue fetal serum
  - Albumin + Diethylstilbestrol => Diethylstilbestrol-albumin complex; tissue fetal serum
  - Diethylstilbestrol + Albumin => Diethylstilbestrol-albumin complex; tissue serum